MNXR196980: 3,15-diacetylnivalenol acetyltransferase

Reaction: acetyl-CoA (MNXM1104266) + 3,15-diacetylnivalenol (MNXM164191) = 3,4,15-triacetyl-nivalenol (MNXM1368543) + CoA (MNXM727276)
Mass and charge balanced.
Compounds:
- acetyl-CoA (MNXM1104266; chebi:57288), C23H34N7O17P3S, charge -4, SMILES CC(=O)SCCNC(=O)CCNC(=O)[C@H](O)C(C)(C)COP(=O)([O-])OP(=O)([O-])OC[C@H]1O[C@@H](N2C=NC3=C2N=CN=C3N)[C@H](O)[C@@H]1OP(=O)([O-])[O-]
- 3,15-diacetylnivalenol (MNXM164191; metacycM:CPD-18422), C19H24O9, charge 0, SMILES CC(=O)OC[C@]12[C@H](O)C(=O)C(C)=C[C@H]1O[C@@H]1[C@H](OC(C)=O)[C@@H](O)[C@@]2(C)C12CO2
- 3,4,15-triacetyl-nivalenol (MNXM1368543; seedM:cpd32317), C21H26O10, charge 0, SMILES CC(=O)OC[C@]12[C@H](O)C(=O)C(C)=C[C@H]1O[C@@H]1[C@H](OC(C)=O)[C@H](OC(C)=O)[C@@]2(C)C12CO2
- CoA (MNXM727276; chebi:57287), C21H32N7O16P3S, charge -4, SMILES CC(C)(COP(=O)([O-])OP(=O)([O-])OC[C@H]1O[C@@H](N2C=NC3=C2N=CN=C3N)[C@H](O)[C@@H]1OP(=O)([O-])[O-])[C@@H](O)C(=O)NCCC(=O)NCCS

The same reaction in each source database:
- ModelSEED rxn42845 (3,15-diacetylnivalenol acetyltransferase): Acetyl-CoA + 3,15-diacetyl-nivalenol = CoA + 3,4,15-triacetyl-nivalenol
